Organism: Ralstonia nicotianae (strain ATCC BAA-1114 / GMI1000) (Ralstonia solanacearum)

Member: Ethanolamine ammonia-lyase small subunit, gene eutC (RSc3126), UniProt Q8XUR0, EC 4.3.1.7
  ethanolamine = acetaldehyde + NH4(+) [RHEA:15313]
  Cofactors: adenosylcob(III)alamin
  Location: Bacterial microcompartment
  Evidence for the pathway: by sequence model

Pathway: ethanolamine degradation (amine and polyamine degradation) in Ralstonia nicotianae (strain ATCC BAA-1114 / GMI1000) (Ralstonia solanacearum).
